1-hydroxy-2-naphthoic acid
Mus musculus, Comparative Toxicogenomics Database, MeSH C050175

Interactions in context:
- [1-hydroxy-2-naphthoic acid binds to and results in increased activity of AHR protein] which results in increased expression of CYP1B1 mRNA (PMID 27837168)
- 1-hydroxy-2-naphthoic acid analog inhibits the reaction [lipopolysaccharide, E coli O55-B5 results in increased expression of IL1B mRNA] (PMID 21667204)
- 1-hydroxy-2-naphthoic acid analog inhibits the reaction [lipopolysaccharide, E coli O55-B5 results in increased secretion of IL1B protein] (PMID 21667204)
- 1-hydroxy-2-naphthoic acid analog inhibits the reaction [lipopolysaccharide, E coli O55-B5 results in increased expression of IL6 mRNA] (PMID 21667204)
- 1-hydroxy-2-naphthoic acid analog inhibits the reaction [lipopolysaccharide, E coli O55-B5 results in increased secretion of IL6 protein] (PMID 21667204)
- 1-hydroxy-2-naphthoic acid analog inhibits the reaction [lipopolysaccharide, E coli O55-B5 results in increased phosphorylation of MAPK1 protein] (PMID 21667204)
- 1-hydroxy-2-naphthoic acid analog inhibits the reaction [lipopolysaccharide, E coli O55-B5 results in increased phosphorylation of MAPK3 protein] (PMID 21667204)
- 1-hydroxy-2-naphthoic acid analog inhibits the reaction [lipopolysaccharide, E coli O55-B5 results in increased phosphorylation of MAPK8 protein] (PMID 21667204)
- 1-hydroxy-2-naphthoic acid analog inhibits the reaction [lipopolysaccharide, E coli O55-B5 results in increased degradation of NFKBIA protein] (PMID 21667204)
- 1-hydroxy-2-naphthoic acid analog inhibits the reaction [lipopolysaccharide, E coli O55-B5 results in increased expression of NOS2 mRNA] (PMID 21667204)
- 1-hydroxy-2-naphthoic acid analog inhibits the reaction [lipopolysaccharide, E coli O55-B5 results in increased expression of NOS2 protein] (PMID 21667204)
- 1-hydroxy-2-naphthoic acid analog inhibits the reaction [lipopolysaccharide, E coli O55-B5 results in increased expression of PTGS2 mRNA] (PMID 21667204)
- 1-hydroxy-2-naphthoic acid analog inhibits the reaction [lipopolysaccharide, E coli O55-B5 results in increased expression of PTGS2 protein] (PMID 21667204)
- 1-hydroxy-2-naphthoic acid analog inhibits the reaction [lipopolysaccharide, E coli O55-B5 affects the localization of RELA protein] (PMID 21667204)
